Pathway: methyl-coenzyme M reduction
Organism: Methanothermobacter marburgensis (strain ATCC BAA-927 / DSM 2133 / JCM 14651 / NBRC 100331 / OCM 82 / Marburg) (Methanobacterium thermoautotrophicum)

Class: One-carbon metabolism

Sub-pathway: methane from methyl-coenzyme M
Step 1 of 1: Methyl-coenzyme M reductase I subunit alpha, gene mcrA (MTBMA_c15480), UniProt P11558, EC 2.8.4.1
  coenzyme B + methyl-coenzyme M => coenzyme M-coenzyme B heterodisulfide + methane [RHEA:12532] PMID:2269306, PMID:25691570, PMID:27140643, PMID:3350018
  Cofactors: coenzyme F430
  Regulation: Methyl-coenzyme M reductase activity is inhibited by 3-nitrooxypropanol (3-NOP) in vitro and in vivo, by oxidation of its active site Ni(I), which stops both growth and methanogenesis (PubMed:27140643). Is also inhibited by the reaction product CoM-S-S-CoB (PubMed:3350018).
  Location: Cytoplasm
  Evidence for the pathway: experimental (PMID:27140643, PMID:3350018)
Step 1 of 1: Methyl-coenzyme M reductase I subunit beta, gene mcrB (MTBMA_c15520), UniProt P11560, EC 2.8.4.1
  coenzyme B + methyl-coenzyme M => coenzyme M-coenzyme B heterodisulfide + methane [RHEA:12532] PMID:2269306, PMID:25691570, PMID:27140643, PMID:3350018
  Cofactors: coenzyme F430
  Regulation: Methyl-coenzyme M reductase activity is inhibited by 3-nitrooxypropanol (3-NOP) in vitro and in vivo, by oxidation of its active site Ni(I), which stops both growth and methanogenesis (PubMed:27140643). Is also inhibited by the reaction product CoM-S-S-CoB (PubMed:3350018).
  Location: Cytoplasm
  Function: Component of the methyl-coenzyme M reductase (MCR) I that catalyzes the reductive cleavage of methyl-coenzyme M (CoM-S-CH3 or 2-(methylthio)ethanesulfonate) using coenzyme B (CoB or 7-mercaptoheptanoylthreonine phosphate) as reductant which results in the production of methane and the mixed heterodisulfide of CoB and CoM (CoM-S-S-CoB). This is the final step in methanogenesis (PubMed:2269306, PubMed:3350018). Neither N-6-mercaptohexanoylthreonine phosphate (H-S-HxoTP) nor N-8-mercaptooctanoylthreonine phosphate (H-SOcoTP) nor any other thiol compound such as CoA or CoM can substitute for CoB as the electron donor (PubMed:3350018).
  Evidence for the pathway: experimental (PMID:27140643, PMID:3350018)
Step 1 of 1: Methyl-coenzyme M reductase I subunit gamma, gene mcrG (MTBMA_c15490), UniProt P11562, EC 2.8.4.1
  coenzyme B + methyl-coenzyme M => coenzyme M-coenzyme B heterodisulfide + methane [RHEA:12532] PMID:2269306, PMID:25691570, PMID:27140643, PMID:3350018
  Cofactors: coenzyme F430
  Regulation: Methyl-coenzyme M reductase activity is inhibited by 3-nitrooxypropanol (3-NOP) in vitro and in vivo, by oxidation of its active site Ni(I), which stops both growth and methanogenesis (PubMed:27140643). Is also inhibited by the reaction product CoM-S-S-CoB (PubMed:3350018).
  Location: Cytoplasm
  Evidence for the pathway: experimental (PMID:27140643, PMID:3350018)
Step 1 of 1: Methyl-coenzyme M reductase II subunit alpha, gene mrtA (MTBMA_c15120), UniProt P58815, EC 2.8.4.1
  coenzyme B + methyl-coenzyme M => coenzyme M-coenzyme B heterodisulfide + methane [RHEA:12532] PMID:2269306
  Cofactors: coenzyme F430
  Function: Component of the methyl-coenzyme M reductase (MCR) I that catalyzes the reductive cleavage of methyl-coenzyme M (CoM-S-CH3 or 2-(methylthio)ethanesulfonate) using coenzyme B (CoB or 7-mercaptoheptanoylthreonine phosphate) as reductant which results in the production of methane and the mixed heterodisulfide of CoB and CoM (CoM-S-S-CoB). This is the final step in methanogenesis.
  Evidence for the pathway: curator inference (PMID:2269306)
Step 1 of 1: Methyl-coenzyme M reductase II subunit beta, gene mrtB (MTBMA_c15150), UniProt D9PXZ6, EC 2.8.4.1
  coenzyme B + methyl-coenzyme M => coenzyme M-coenzyme B heterodisulfide + methane [RHEA:12532] PMID:2269306
  Cofactors: coenzyme F430
  Function: Component of the methyl-coenzyme M reductase (MCR) I that catalyzes the reductive cleavage of methyl-coenzyme M (CoM-S-CH3 or 2-(methylthio)ethanesulfonate) using coenzyme B (CoB or 7-mercaptoheptanoylthreonine phosphate) as reductant which results in the production of methane and the mixed heterodisulfide of CoB and CoM (CoM-S-S-CoB). This is the final step in methanogenesis.
  Evidence for the pathway: curator inference (PMID:2269306)
Step 1 of 1: Methyl-coenzyme M reductase II subunit gamma, gene mrtG (MTBMA_c15130), UniProt P58816, EC 2.8.4.1
  coenzyme B + methyl-coenzyme M => coenzyme M-coenzyme B heterodisulfide + methane [RHEA:12532] PMID:2269306
  Cofactors: coenzyme F430
  Function: Component of the methyl-coenzyme M reductase (MCR) I that catalyzes the reductive cleavage of methyl-coenzyme M (CoM-S-CH3 or 2-(methylthio)ethanesulfonate) using coenzyme B (CoB or 7-mercaptoheptanoylthreonine phosphate) as reductant which results in the production of methane and the mixed heterodisulfide of CoB and CoM (CoM-S-S-CoB). This is the final step in methanogenesis.
  Evidence for the pathway: curator inference (PMID:2269306)
